PPP2 (PPP2 catalitic and regulatory subunits)
Signalling relations curated in SPIKE. Organism: Homo sapiens.

- Family with members: PPP2CA, PPP2CB, PPP2R1A, PPP2R1B, PPP2R2A, PPP2R2B, PPP2R2C